Organism: Homo sapiens
EC: 3.6.1.5
Location: Membrane; Multi-pass membrane protein (Potential)
General function: Involved in ATP binding
Specific function: In the nervous system, could hydrolyze ATP and other nucleotides to regulate purinergic neurotransmission. Hydrolyzes ADP only to a marginal extent. The order of activity with different substrates is ATP > GTP > CTP = ITP > UTP >> ADP = UDP.
Domains: GDA1_CD39 (PF01150)

Reactions:
reaction R00086 (experimental data)

Associated metabolites:
Calcium; Guanosine triphosphate; Magnesium; Adenosine triphosphate; ADP; Phosphate; Water

Pathways:
Purine metabolism (map00230)

Gene Ontology:
Biological process: platelet activation; G-protein coupled receptor signaling pathway; purine ribonucleoside diphosphate catabolic process
Cellular component: integral to membrane; basal lamina
Function: catalytic activity; hydrolase activity
Molecular function: ATP binding; nucleoside-diphosphatase activity; nucleoside-triphosphatase activity

References:
PMID 15489334, PMID 15164053, PMID 9271669, PMID 10510450

Protein: Ectonucleoside triphosphate diphosphohydrolase 2 (gene ENTPD2, UniProt Q9Y5L3, HMDBP01464); also called CD39 antigen-like 1, Ecto-ATP diphosphohydrolase 2, Ecto-ATPDase 2, Ecto-ATPase 2, NTPDase 2